ic_1306: Arginine and Proline Metabolism
Organism: Escherichia coli CFT073
41 reactions and 39 genes.

reaction | equation | compartment | EC | gene rule | PMID
Adenosylmethionine decarboxylase | S-Adenosyl-L-methionine + H+ -> S-Adenosylmethioninamine + CO2 | cytosol | 4.1.1.50 | C_RS00700 | -
Aminopropylcadaverine synthase | 1,5-Diaminopentane + S-Adenosylmethioninamine -> 5-Methylthioadenosine + H+ + N-3-aminopropyl-1,5-diaminopentane | cytosol | 2.5.1.16 | C_RS00705 | -
Methylthioadenosine nucleosidase | 5-Methylthioadenosine + H2O -> 5-Methylthio-D-ribose + Adenine | cytosol | 3.2.2.9, 3.2.2.16 | C_RS00900 | -
Spermidine synthase | S-Adenosylmethioninamine + Putrescine -> 5-Methylthioadenosine + H+ + Spermidine | cytosol | 2.5.1.16 | C_RS00705 | -
Glutathionylspermidine synthetase | ATP + Reduced glutathione + Spermidine -> ADP + Glutathionylspermidine + H+ + Phosphate | cytosol | 6.3.1.8, 6.3.1.9 | C_RS17670 | -
Glutathionylspermidine amidase | Glutathionylspermidine + H2O -> Reduced glutathione + Spermidine | cytosol | 3.5.1.-, 3.5.1.78 | C_RS17670 | -
Spermidine acetyltransferase | Acetyl-CoA + Spermidine -> N1-Acetylspermidine + CoA + H+ | cytosol | 2.3.1.57 | C_RS09305 | -
Spermidine acetyltransferase (N8) | Acetyl-CoA + Spermidine -> CoA + H+ + N8-Acetylspermidine | cytosol | 2.6.1.29, 2.3.1.57 | C_RS09305 | -
Acetylornithine deacetylase | N2-Acetyl-L-ornithine + H2O -> Acetate + Ornithine | cytosol | 3.5.1.16, 3.5.1.14 | C_RS23235 | -
Ornithine carbamoyltransferase | Carbamoyl phosphate + Ornithine <-> L-Citrulline + H+ + Phosphate | cytosol | 2.1.3.3 | C_RS25275 | -
Argininosuccinate synthase | L-Aspartate + ATP + L-Citrulline -> AMP + N(omega)-(L-Arginino)succinate + H+ + Diphosphate | cytosol | 6.3.4.5 | C_RS18635 | -
Argininosuccinate lyase | N(omega)-(L-Arginino)succinate <-> L-Arginine + Fumarate | cytosol | 4.3.2.1 | C_RS23250 | -
Arginine decarboxylase | L-Arginine + H+ -> Agmatine + CO2 | cytosol | 4.1.1.19 | C_RS24235 | -
Agmatinase | Agmatine + H2O -> Putrescine + Urea | cytosol | 3.5.3.11 | C_RS16720 | -
Putrescine Transaminase | 2-Oxoglutarate + Putrescine -> 4-Aminobutanal + L-Glutamate | cytosol | 2.6.1.29, 2.6.1.82 | C_RS18185 | -
Aminobutyraldehyde dehydrogenase | 4-Aminobutanal + H2O + NAD+ -> 4-Aminobutanoate + 2 H+ + NADH | cytosol | 1.2.1.19, 1.2.1.3, 1.2.1.- | C_RS08770 | -
4-aminobutyrate transaminase | 4-Aminobutanoate + 2-Oxoglutarate -> L-Glutamate + Succinic semialdehyde | cytosol | 2.6.1.19 | C_RS15265 | -
N-acetylglutamate synthase | Acetyl-CoA + L-Glutamate -> N-Acetyl-L-glutamate + CoA + H+ | cytosol | 2.3.1.1 | C_RS16190 | -
Acetylglutamate kinase | N-Acetyl-L-glutamate + ATP -> N-Acetyl-L-glutamyl 5-phosphate + ADP | cytosol | 2.7.2.8 | C_RS23245 | -
N-acetyl-g-glutamyl-phosphate reductase | N-Acetyl-L-glutamate 5-semialdehyde + NADP+ + Phosphate <-> N-Acetyl-L-glutamyl 5-phosphate + H+ + NADPH | cytosol | 1.2.1.38 | C_RS23240 | -
Acetylornithine transaminase | N2-Acetyl-L-ornithine + 2-Oxoglutarate <-> N-Acetyl-L-glutamate 5-semialdehyde + L-Glutamate | cytosol | 2.6.1.11 | C_RS10155 or C_RS19580 | -
N-acetylornithine deacetylase | N-Acetyl-L-glutamate 5-semialdehyde + H2O -> Acetate + L-Glutamate 5-semialdehyde | cytosol | - | C_RS23235 | -
L-glutamate 5-semialdehyde dehydratase (spontaneous) | L-Glutamate 5-semialdehyde -> 1-Pyrroline-5-carboxylate + H2O + H+ | cytosol | - | none (spontaneous) | -
1-pyrroline-5-carboxylate dehydrogenase | 1-Pyrroline-5-carboxylate + 2 H2O + NAD+ -> L-Glutamate + H+ + NADH | cytosol | 1.5.1.12, 1.2.1.88 | putA [C_RS05415] | -
Glutamate 5-kinase | ATP + L-Glutamate -> ADP + L-Glutamate 5-phosphate | cytosol | 2.7.2.11 | C_RS01785 | -
Glutamate-5-semialdehyde dehydrogenase | L-Glutamate 5-phosphate + H+ + NADPH -> L-Glutamate 5-semialdehyde + NADP+ + Phosphate | cytosol | 1.2.1.41 | C_RS01790 | -
2-keto-4-methylthiobutyrate transamination | 2-keto-4-methylthiobutyrate + L-Glutamate -> 2-Oxoglutarate + L-Methionine | cytosol | 2.6.1.57, 2.6.1.5 | C_RS23830 | -
Succinylornithine transaminase | 2-Oxoglutarate + N2-Succinyl-L-ornithine -> L-Glutamate + N2-Succinyl-L-glutamate 5-semialdehyde | cytosol | 2.6.1.81 | C_RS10155 | -
Succinylglutamic semialdehyde dehydrogenase | H2O + NAD+ + N2-Succinyl-L-glutamate 5-semialdehyde -> 2 H+ + NADH + N2-Succinyl-L-glutamate | cytosol | 1.2.1.71 | C_RS10145 | -
Succinylglutamate desuccinylase | H2O + N2-Succinyl-L-glutamate -> L-Glutamate + Succinate | cytosol | 3.5.1.96 | C_RS10135 | -
Pyrroline-5-carboxylate reductase | 1-Pyrroline-5-carboxylate + 2 H+ + NADPH -> NADP+ + L-Proline | cytosol | 1.5.1.2 | C_RS02280 | -
Proline dehydrogenase | FAD + L-Proline -> 1-Pyrroline-5-carboxylate + FADH2 + H+ | cytosol | 1.5.-.-, 1.5.99.8 | putA [C_RS05415] | -
Gamma-hydroxybutyrate dehydrogenase (NADH) | H+ + NADH + Succinic semialdehyde <-> Gamma-hydroxybutyrate + NAD+ | cytosol | 1.1.1.61 | C_RS22805 | -
Succinate-semialdehyde dehydrogenase (NAD) | H2O + NAD+ + Succinic semialdehyde -> 2 H+ + NADH + Succinate | cytosol | 1.2.1.16, 1.2.1.24 | C_RS09160 | -
Succinate-semialdehyde dehydrogenase (NADP) | H2O + NADP+ + Succinic semialdehyde -> 2 H+ + NADPH + Succinate | cytosol | 1.2.1.79, 1.2.1.16 | C_RS15260 or C_RS09160 | -
Arginine succinyltransferase | L-Arginine + Succinyl-CoA -> CoA + H+ + N2-Succinyl-L-arginine | cytosol | 2.3.1.109 | C_RS10150 | -
Succinylarginine dihydrolase | 2 H2O + 2 H+ + N2-Succinyl-L-arginine -> CO2 + 2 Ammonium + N2-Succinyl-L-ornithine | cytosol | 3.5.3.23 | C_RS10140 | -
Ornithine Decarboxylase | H+ + Ornithine -> CO2 + Putrescine | cytosol | 4.1.1.17 | C_RS16870 | -
Arginine decarboxylase | L-Arginine + H+ -> Agmatine + CO2 | periplasm | 4.1.1.19 | C_RS16730 | -
Aminopeptidase (pro-gly) | H2O + L-Prolinylglycine -> Glycine + L-Proline | cytosol | - | C_RS25305 or C_RS01760 or C_RS14470 or C_RS05060 | -
Carbamoyl-phosphate synthase (glutamine-hydrolysing) | 2 ATP + L-Glutamine + H2O + Bicarbonate -> 2 ADP + Carbamoyl phosphate + L-Glutamate + 2 H+ + Phosphate | cytosol | 6.3.5.5 | C_RS00185 and C_RS00190 | -

Genes: C_RS15265, C_RS08770, C_RS23245, C_RS16190, C_RS00700, C_RS23235, C_RS10155, C_RS19580, C_RS16720, C_RS23240, C_RS24235, C_RS16730, C_RS25305, C_RS01760, C_RS14470, C_RS05060, C_RS23250, C_RS18635, C_RS00705, C_RS10150, C_RS00185, C_RS00190, C_RS01790, C_RS22805, C_RS01785, C_RS17670, C_RS00900, C_RS25275, C_RS16870, putA, C_RS02280, C_RS10140, C_RS10135, C_RS10145, C_RS09305, C_RS09160, C_RS15260, C_RS18185, C_RS23830